Pathway figure: Resistin signaling
Paper: Adipokine Contribution to the Pathogenesis of Osteoarthritis. Daniel Azamar-Llamas, et al. Mediators Inflamm. 2017;2017:5468023. PMC5401756, Figure 5
Automatic matches of the figure's words to Homo sapiens gene names (unchecked): TLR4, TIRAP, MYD88, SOCS3

Caption: Resistin signaling. Resistin is recognized by TLR4 receptor. Two signaling pathways are triggered through the recruitment of the adaptor molecules TIRAP and MyD88. The first through PI3K followed by Akt and NF-kB. The second through MAPK pathway, followed by upregulation of NF-kB.
